Paromomycin biosynthesis in Streptomyces paromomycinus (Streptomyces rimosus subsp. paromomycinus)

Class: Antibiotic biosynthesis

Member: 2-deoxy-scyllo-inosose synthase, gene parC, UniProt Q2MFP1, EC 4.2.3.124
  D-glucose 6-phosphate = 2-deoxy-L-scyllo-inosose + phosphate [RHEA:33071]
  Cofactors: NAD(+), Co(2+)
Member: 2-deoxy-scyllo-inosamine dehydrogenase, gene parE, UniProt Q2MFP3, EC 1.1.1.329
  2-deoxy-scyllo-inosamine + NADP(+) = 3-amino-2,3-dideoxy-scyllo-inosose + NADPH + H(+) [RHEA:33879]
  2-deoxy-scyllo-inosamine + NAD(+) = 3-amino-2,3-dideoxy-scyllo-inosose + NADH + H(+) [RHEA:33883]
  Cofactors: Zn(2+)
Member: L-glutamine:2-deoxy-scyllo-inosose aminotransferase, gene parS, UniProt Q2MFP2, EC 2.6.1.100, 2.6.1.101
  2-deoxy-L-scyllo-inosose + L-glutamine = 2-deoxy-scyllo-inosamine + 2-oxoglutaramate [RHEA:34147]
  3-amino-2,3-dideoxy-scyllo-inosose + L-glutamine = 2-deoxystreptamine + 2-oxoglutaramate [RHEA:34151]
  Cofactors: pyridoxal 5'-phosphate
